Automatic matches of the figure's words to Homo sapiens gene names (unchecked): RASA1, RGS6, FUS, DESI1, SLC35G1

Caption: Upon encountering RS, the replicating fork has two basic response pathways to choose from – the RSR and TLS. Ideally, in RSR, the replicating fork slows replication and reverses into a reversed “chicken foot” conformation. The reversed fork structure can then (A) recruit nucleases to initiate DNA repair and/or contribute to replication restart or (B) due to excessive nuclease coupled fork degradation can lead to a “hyper-resected” fork that ultimately results in fork collapse. Another possibility is that the stressed fork can avoid fork reversal and (C) continue with replication despite stress by either firing new replication origins or by initiating re-priming few bases downstream all of which can result in the formation of ssDNA gaps which can contribute to reduced cell fitness and trigger cell death pathways. On the contrary, the replicating fork may activate the TLS pathway to overcome the RS barrier by either (D) promoting unrestrained replication without ssDNA gaps by the virtue of its gap suppression (GS) function or may choose to (E) bypass any stress induced lesion to favor continued replication which is then (F) revisited post replication to perform repair and fill in the gap left near the site of DNA lesion. TLS thus acts as an alternative pathway to the RSR that aids replication and favors cell survival.
Paper: Targeting translesion synthesis (TLS) to expose replication gaps, a unique cancer vulnerability. Sumeet Nayak, et al. Expert Opin Ther Targets. ;25(1):27-36. PMC7837368, F1
Pathway figure: Schematic illustration to depict replication fork dynamics upon RS
